Stat1 (signal transducer and activator of transcription 1)
Rattus norvegicus, PhosphoSitePlus regulatory sites

Protein type: DNA-binding; Transcription factor
UniProt: Q9QXK0

Modified sites with a known effect (3):
- Y701 phosphorylation: DDPKRTGyIKTELIS | function: activity, induced; molecular association, regulation | process: apoptosis, inhibited; transcription, altered | other binding: DNA (induced) | PMID 11309387; 14984365; 21102409
- K703 sumoylation: PKRTGYIkTELISVS | function: molecular association, regulation | other binding: DNA (disrupted) | note: increased sumoylation (decreased phosphorylation) improved spatial learning | PMID 21102409
- S727 phosphorylation: TENLLPMsPEEFDEM | domain STAT1_TAZ2bind | function: activity, induced | process: apoptosis, induced; apoptosis, inhibited; transcription, altered | PMID 11309387; 14984365
